Cobalamin regulon
Shewanella halifaxensis HAW-EB4, RegPrecise 3

Biological process: Cobalamin biosynthesis
Effector: Adenosylcobalamin
Regulator family: RF00174
Regulog: Cobalamin - Shewanellaceae
Regulator type: RNA regulatory element
Size: 9 genes in 2 operons
Method: comparative genomics reconstruction; positions are relative to the first gene's start codon

Regulated operons:
Operon btuB
  Element: TATTTTAGTCAACTT... at -336 (score 76.8)
  btuB (Shal_3286): Outer membrane vitamin B12 receptor BtuB
Operon btuD-btuC-cobT-Shal_3457-cobS-cobU-cbiP-btuR
  Element: TAAATAAGAATGAAA... at -283 (score 43)
  btuD (Shal_3460): Vitamin B12 ABC transporter, ATPase component BtuD
  btuC (Shal_3459): Vitamin B12 ABC transporter, permease component BtuC
  cobT (Shal_3458): Nicotinate-nucleotide--dimethylbenzimidazole phosphoribosyltransferase (EC 2.4.2.21)
  Shal_3457: hypothetical protein
  cobS (Shal_3456): Cobalamin synthase
  cobU (Shal_3455): Adenosylcobinamide-phosphate guanylyltransferase (EC 2.7.7.62)
  cbiP (Shal_3454): Cobyric acid synthase
  btuR (Shal_3453): Cob(I)alamin adenosyltransferase (EC 2.5.1.17)
